Organism: Arabidopsis thaliana
Source: PlantGSEA

Genes (25):
- ATCHX1 (Cation/hydrogen exchanger family protein)
- ATCHX13 (Cation/hydrogen exchanger family protein)
- ATCHX5 (Cation/hydrogen exchanger family protein)
- ATCHX7 (Cation/hydrogen exchanger family protein)
- ATCHX8 (cation/hydrogen exchanger family protein)
- CHX10 (cation/H+ exchanger 10)
- CHX11 (cation/H+ exchanger 11)
- CHX12 (cation/H+ exchanger 12)
- CHX14 (cation/hydrogen exchanger 14)
- CHX15 (cation/hydrogen exchanger 15)
- CHX16 (cation/H+ exchanger 16)
- CHX17 (cation/H+ exchanger 17)
- CHX18 (cation/H+ exchanger 18)
- CHX19 (cation/H+ exchanger 19)
- CHX2 (cation/H+ exchanger 2)
- CHX20 (cation/H+ exchanger 20)
- CHX21 (cation/H+ exchanger 21)
- CHX24 (cation/H+ exchanger 24)
- CHX25 (cation/H+ exchanger 25)
- chx28 (cation/hydrogen exchanger 28)
- CHX3 (cation/H+ exchanger 3)
- CHX4 (cation/H+ exchanger 4)
- CHX6A (cation/H+ exchanger 6A)
- CHX6B (cation/H+ exchanger 6B)
- CHX9 (cation/H+ exchanger 9)

Gene list: ANTIPORTER_SUPERFAMILY_CATION/H+_EXCHANGER_(CPA2_SUBFAMILY)
Antiporter Superfamily ,Cation/H+ Exchanger (CPA2 Subfamily)
Collection: other
